Cytosolic phospholipase A2 (PLA2G4A, UniProt P47712)

Organism: Homo sapiens
EC: 3.1.1.4; 3.1.1.5

Function
Selectively hydrolyzes arachidonyl phospholipids in the sn-2 position releasing arachidonic acid. Together with its lysophospholipid activity, it is implicated in the initiation of the inflammatory response.

Reactions it takes part in
Mitogen-activated protein kinase 1 => Cytosolic phospholipase A2
Cytosolic phospholipase A2 => Arachidonic acid

Regulation
Mitogen-activated protein kinase 14 with Magnesium activates (+) Cytosolic phospholipase A2